isopentenyladenine-7-N-glucoside (cpd24516) in ModelSEED biochemistry

formula C16H23N5O5, charge 0, mass 365.0; SMILES CC(C)=CCNc1ncnc2ncn([C@H]3O[C@H](CO)[C@@H](O)[C@H](O)[C@H]3O)c12; InChIKey ORUWKZNXHJIZKV-HMXKMONRSA-N

MetaCyc CPD-4602

Formed in:
- N6-Dimethylallyladenine + UDP-GLUCOSE <=> UDP + H+ + isopentenyladenine-7-N-glucoside (rxn23986, EC 2.4.1.-)
- UDP-glucose + N6-Dimethylallyladenine <=> UDP + H+ + isopentenyladenine-7-N-glucoside (rxn23987, EC 2.4.1.-)